Reactions and enzymes of one metabolic pathway
1. GDP-mannose + 3-phospho-D-glycerate = GDP + 2-(alpha-D-mannosyl)-3-phosphoglycerate
   enzyme: mannosyl-3-phosphoglycerate synthase (EC 2.4.1.217)
   note: natural substrates
   ids: KEGG R05768; MetaCyc 2.4.1.217-RXN; SABIO-RK 5361; BRENDA BR36938
2. 2-O-(alpha-D-mannosyl)-3-phosphoglycerate + H2O = 2-O-(alpha-D-mannosyl)-D-glycerate + phosphate
   enzyme: mannosyl-3-phosphoglycerate phosphatase (EC 3.1.3.70) [Escherichia coli K-12 yedP]; glucosyl-3-phosphoglycerate phosphatase (EC 3.1.3.85)
   note: natural substrates
   ids: KEGG R05790; MetaCyc 3.1.3.70-RXN; SABIO-RK 5381; BRENDA BR36950
Gene names in square brackets are Swiss-Prot proteins with that EC number.

Pathway: mannosylglycerate biosynthesis (BRENDA pathway; reactions matched in BKMS-react)